Propylene Glycol
organism not stated, Comparative Toxicogenomics Database, MeSH D019946

Effects on cell and tissue processes:
- Propylene Glycol results in decreased surfactant homeostasis (PMID 38518839)
